Pum2 (MGI:MGI:1931751)
GO-CAM causal activity model. Organism: Mus musculus.

Annotated activities:
- Pum2 has RNA binding [direct assay: PMID 11780640]
- Pum2 acts causally upstream of or within post-transcriptional regulation of gene expression [mutant phenotype: PMID 25100735]
- Pum2 acts causally upstream of or within cytoplasmic stress granule assembly [direct assay: PMID 16775137]
Other statements:
- Pum2 (located in cytoplasmic stress granule) [direct assay: PMID 16775137]
- Pum2 (located in dendrite) [sequence orthology: PMID 16775137]
- Pum2 (located in neuronal cell body) [sequence orthology: PMID 16775137]